Map1a (MGI:MGI:1306776)
Organism: Mus musculus
Type: Gene Ontology causal activity model

Annotated activities:
- Map1a has microtubule binding [PMID 17360631]
- Map1a acts causally upstream of or within photoreceptor cell maintenance [PMID 22323461]
- Map1a acts causally upstream of or within sensory perception of sound [PMID 11925566]
- Map1a has protein binding; input Dlg4 [PMID 11925566]
- Map1a has protein binding; input Ngb [PMID 22079573]
Other statements:
- Map1a (located in cytosol) [PMID 11925566]
- Map1a (located in photoreceptor outer segment (part of retina)) [PMID 24664738]
- Map1a (located in postsynaptic density) [PMID 17114649]